Lipopolysaccharides (part 18 of 46)
Homo sapiens, Comparative Toxicogenomics Database, MeSH D008070

- Acrolein promotes the reaction [Lipopolysaccharides results in increased expression of IL18 protein] (PMID 36055550)
- apigenin-6,8-di-C-glycopyranoside inhibits the reaction [Lipopolysaccharides results in increased secretion of IL18 protein] (PMID 29567563)
- belnacasan inhibits the reaction [[Acrolein co-treated with Lipopolysaccharides] results in increased expression of IL18 protein] (PMID 30205151)
- cordycepin inhibits the reaction [Lipopolysaccharides results in increased expression of IL18 mRNA] (PMID 28962083)
- Curcumin inhibits the reaction [Lipopolysaccharides promotes the reaction [NFKB1 protein binds to IL18 promoter]] (PMID 17399992)
- Curcumin inhibits the reaction [Lipopolysaccharides promotes the reaction [RELA protein binds to IL18 promoter]] (PMID 17399992)
- [Disulfiram co-treated with Adenosine Triphosphate] inhibits the reaction [[Lipopolysaccharides co-treated with Adenosine Triphosphate] results in increased secretion of IL18 protein] (PMID 33579316)
- Disulfiram inhibits the reaction [[Lipopolysaccharides co-treated with Adenosine Triphosphate] results in increased secretion of IL18 protein] (PMID 33851234)
- [Ethanol co-treated with Lipopolysaccharides] results in increased expression of IL18 mRNA (PMID 28964808)
- [Ethanol co-treated with Lipopolysaccharides] results in increased expression of IL18 protein (PMID 28964808)
- EVP 4593 inhibits the reaction [[Lipopolysaccharides co-treated with Irinotecan] results in increased expression of and results in increased secretion of IL18 protein] (PMID 26431797)
- fraxinellone inhibits the reaction [Lipopolysaccharides results in increased expression of IL18 protein] (PMID 25448682)
- GGTI 298 promotes the reaction [Lipopolysaccharides results in increased secretion of IL18 protein] (PMID 27377765)
- honokiol inhibits the reaction [Lipopolysaccharides results in increased expression of IL18 protein] (PMID 21147091)
- [Irinotecan co-treated with Lipopolysaccharides] results in increased expression of and results in increased secretion of IL18 protein (PMID 26431797)
- [Irinotecan co-treated with Lipopolysaccharides] results in increased expression of IL18 mRNA (PMID 26431797)
- [Lipopolysaccharides co-treated with Adenosine Triphosphate] results in increased expression of and results in increased secretion of IL18 protein (PMID 26431797)
- [Lipopolysaccharides co-treated with Adenosine Triphosphate] results in increased expression of IL18 mRNA (PMID 24149798, 26431797)
- [Lipopolysaccharides co-treated with Adenosine Triphosphate] results in increased expression of IL18 protein (PMID 36847822)
- [Lipopolysaccharides co-treated with Adenosine Triphosphate] results in increased secretion of IL18 protein (PMID 24149798, 31993881, 33579316)
- Lipopolysaccharides inhibits the reaction [swietenine inhibits the reaction [Glucose results in increased expression of IL18 protein]] (PMID 36066211)
- Lipopolysaccharides promotes the reaction [Acrolein results in increased expression of IL18 protein] (PMID 36055550)
- Lipopolysaccharides promotes the reaction [Glucose results in increased expression of IL18 protein] (PMID 36066211)
- Lipopolysaccharides promotes the reaction [NFKB1 protein binds to IL18 promoter] (PMID 17399992)
- Lipopolysaccharides promotes the reaction [Propofol results in increased expression of IL18 mRNA] (PMID 35953652)
- Lipopolysaccharides promotes the reaction [RELA protein binds to IL18 promoter] (PMID 17399992)
- Lipopolysaccharides results in increased expression of and results in increased secretion of IL18 protein (PMID 35331853)
- lixisenatide inhibits the reaction [Lipopolysaccharides results in increased expression of IL18 mRNA] (PMID 38229325)
- lixisenatide inhibits the reaction [Lipopolysaccharides results in increased secretion of IL18 protein] (PMID 38229325)
- monophosphoryl lipid A inhibits the reaction [USP18 protein inhibits the reaction [Lipopolysaccharides results in increased secretion of IL18 protein]] (PMID 33930521)
- NLRP3 protein affects the reaction [[Acrolein co-treated with Lipopolysaccharides] results in increased expression of IL18 protein] (PMID 30205151)
- NLRP3 protein inhibits the reaction [PRKAA1 protein inhibits the reaction [Lipopolysaccharides results in increased secretion of IL18 protein]] (PMID 35331853)
- NLRP3 protein promotes the reaction [Lipopolysaccharides results in increased secretion of IL18 protein] (PMID 34791735)
- PRKAA1 protein inhibits the reaction [Lipopolysaccharides results in increased secretion of IL18 protein] (PMID 35331853)
- PRKAA1 protein promotes the reaction [puerarin inhibits the reaction [Lipopolysaccharides results in increased secretion of IL18 protein]] (PMID 35331853)
- puerarin inhibits the reaction [Lipopolysaccharides results in increased expression of and results in increased secretion of IL18 protein] (PMID 35331853)
- pyrazolanthrone inhibits the reaction [[Lipopolysaccharides co-treated with Irinotecan] results in increased expression of and results in increased secretion of IL18 protein] (PMID 26431797)
- Quercetin inhibits the reaction [Lipopolysaccharides results in increased secretion of IL18 protein] (PMID 34791735)
- Quercetin inhibits the reaction [NLRP3 protein promotes the reaction [Lipopolysaccharides results in increased secretion of IL18 protein]] (PMID 34791735)
- Quercetin promotes the reaction [Acetylcysteine inhibits the reaction [Lipopolysaccharides results in increased secretion of IL18 protein]] (PMID 34791735)
- Resveratrol promotes the reaction [[Lipopolysaccharides co-treated with Adenosine Triphosphate] results in increased expression of IL18 mRNA] (PMID 24149798)
- Resveratrol promotes the reaction [[Lipopolysaccharides co-treated with Adenosine Triphosphate] results in increased secretion of IL18 protein] (PMID 24149798)
- Rotenone promotes the reaction [[Acrolein co-treated with Lipopolysaccharides] results in increased cleavage of IL18 protein] (PMID 30205151)
- Rotenone promotes the reaction [[Acrolein co-treated with Lipopolysaccharides] results in increased expression of IL18 protein] (PMID 30205151)
- Simvastatin promotes the reaction [Lipopolysaccharides results in increased secretion of IL18 protein] (PMID 27377765)
- Sirolimus inhibits the reaction [[Acrolein co-treated with Lipopolysaccharides] results in increased expression of IL18 protein] (PMID 30205151)
- SIRT1 protein promotes the reaction [puerarin inhibits the reaction [Lipopolysaccharides results in increased secretion of IL18 protein]] (PMID 35331853)
- ubiquinone-O inhibits the reaction [[Lipopolysaccharides co-treated with Adenosine Triphosphate] results in increased expression of IL18 protein] (PMID 36847822)
- [usnic acid co-treated with Lipopolysaccharides] results in increased expression of IL18 mRNA (PMID 22777745)
- USP18 protein inhibits the reaction [Lipopolysaccharides results in increased secretion of IL18 protein] (PMID 33930521)
- [Acetaminophen co-treated with Lipopolysaccharides] results in increased expression of IL18BP mRNA (PMID 31059760)
- [Acetaminophen co-treated with Lipopolysaccharides] results in increased expression of IL18R1 mRNA (PMID 31059760)
- [S-(1,2-dichlorovinyl)cysteine affects the susceptibility to Lipopolysaccharides] which results in increased expression of IL18R1 mRNA (PMID 35811015)
- [S-(1,2-dichlorovinyl)cysteine co-treated with Lipopolysaccharides] results in increased expression of IL18R1 mRNA (PMID 35811015)
- [Acetaminophen co-treated with Lipopolysaccharides] results in increased expression of IL18RAP mRNA (PMID 31059760)
- Lipopolysaccharides inhibits the reaction [Rosuvastatin Calcium results in decreased expression of IL18RAP mRNA] (PMID 18192897)
- [S-(1,2-dichlorovinyl)cysteine affects the susceptibility to Lipopolysaccharides] which results in increased expression of IL18RAP mRNA (PMID 35811015)
- [S-(1,2-dichlorovinyl)cysteine co-treated with Lipopolysaccharides] results in increased expression of IL18RAP mRNA (PMID 35811015)
- Triclosan inhibits the reaction [Lipopolysaccharides results in increased expression of IL19 mRNA] (PMID 20507366)
- 15-deoxyprostaglandin J2 inhibits the reaction [Lipopolysaccharides results in increased expression of IL1A protein] (PMID 10866999)
- acanthoic acid inhibits the reaction [[Ethanol co-treated with Lipopolysaccharides] results in decreased expression of IL1A mRNA] (PMID 28964808)
- [Ethanol co-treated with Lipopolysaccharides] results in decreased expression of IL1A mRNA (PMID 28964808)
- Flufenamic Acid inhibits the reaction [Lipopolysaccharides results in increased expression of IL1A protein] (PMID 10866999)
- hesperetin inhibits the reaction [Lipopolysaccharides results in increased expression of IL1A protein] (PMID 24707119)
- [Lipopolysaccharides co-treated with Tetradecanoylphorbol Acetate] results in increased expression of IL1A mRNA (PMID 9122163)
- [nickel chloride co-treated with Lipopolysaccharides] results in increased secretion of IL1A protein (PMID 18437699)
- Phloretin inhibits the reaction [Lipopolysaccharides results in increased expression of IL1A protein] (PMID 24707119)
- Quercetin inhibits the reaction [Lipopolysaccharides results in increased expression of IL1A mRNA] (PMID 17929310)
- Resveratrol inhibits the reaction [Lipopolysaccharides results in increased expression of IL1A mRNA] (PMID 17929310)
- Resveratrol inhibits the reaction [Lipopolysaccharides results in increased expression of IL1A protein] (PMID 24707119)
- [S-(1,2-dichlorovinyl)cysteine co-treated with Lipopolysaccharides] results in increased expression of IL1A mRNA (PMID 35811015)
- S-(1,2-dichlorovinyl)cysteine inhibits the reaction [Lipopolysaccharides results in increased expression of IL1A mRNA] (PMID 35811015)
- Silver promotes the reaction [Lipopolysaccharides results in increased expression of IL1A mRNA] (PMID 26968431)
- Silybin inhibits the reaction [Lipopolysaccharides results in increased expression of IL1A protein] (PMID 33839235)
- Silymarin inhibits the reaction [Lipopolysaccharides results in increased expression of IL1A protein] (PMID 24707119)
- [usnic acid co-treated with Lipopolysaccharides] results in decreased expression of IL1A mRNA (PMID 22777745)
- 10-methyl-3-(6-methylpyridin-3-yl)-9,10,11,12-tetrahydro-8H-(1,4)diazepino(5',6'-4,5)thieno(3,2-f)quinolin-8-one inhibits the reaction [Lipopolysaccharides results in increased expression of IL1B protein] (PMID 28629242)
- 1,3-dimethylthiourea inhibits the reaction [Lipopolysaccharides results in increased expression of IL1B mRNA] (PMID 9851740)
- 15-deoxy-delta(12,14)-prostaglandin J2 inhibits the reaction [Lipopolysaccharides results in increased expression of IL1B mRNA] (PMID 12604364)
- 15-keto-5,8,11,13-eicosatetraenoic acid inhibits the reaction [Lipopolysaccharides results in increased expression of IL1B mRNA] (PMID 25450232)
- 2-(1,3-benzodioxol-5-yl)-N-(5-methyl-4-(1-(2-methylbenzoyl)-2,3-dihydroindol-5-yl)-1,3-thiazol-2-yl)acetamide inhibits the reaction [malvidin inhibits the reaction [[Lipopolysaccharides co-treated with Adenosine Triphosphate] results in increased cleavage of and results in increased secretion of IL1B protein]] (PMID 38135199)
- 2-(1'H-indole-3'-carbonyl)thiazole-4-carboxylic acid methyl ester affects the reaction [Lipopolysaccharides affects the expression of IL1B protein] (PMID 24749687)
- 2-(5-benzo(1,3)dioxol-5-yl-2-tert-butyl-3H-imidazol-4-yl)-6-methylpyridine hydrochloride inhibits the reaction [Uric Acid promotes the reaction [Lipopolysaccharides results in increased secretion of IL1B protein]] (PMID 36850003)
- 2,5-dimethyl-4-benzoquinone inhibits the reaction [Lipopolysaccharides results in increased expression of IL1B protein] (PMID 31935363)
- 25-hydroxycholesterol promotes the reaction [Lipopolysaccharides results in increased secretion of IL1B protein] (PMID 11851725)
- 27-hydroxycholesterol promotes the reaction [Lipopolysaccharides results in increased secretion of IL1B protein] (PMID 11851725)
- 2-chloro-5-nitrobenzanilide inhibits the reaction [Cannabidiol inhibits the reaction [Lipopolysaccharides results in increased secretion of IL1B protein]] (PMID 34269108)
- 2'-hydroxyflavanone inhibits the reaction [Lipopolysaccharides results in increased secretion of IL1B protein] (PMID 32800949)
- 2-methyl-5-HT promotes the reaction [Lipopolysaccharides results in increased secretion of IL1B protein] (PMID 15802305)
- 2-tert-butyl-4-quinone inhibits the reaction [Lipopolysaccharides results in increased expression of IL1B protein] (PMID 31935363)
- 3-methyladenine promotes the reaction [[Acrolein co-treated with Lipopolysaccharides] results in increased expression of IL1B protein] (PMID 30205151)
- 4-(3-Butoxy-4-methoxybenzyl)-2-imidazolidinone inhibits the reaction [Lipopolysaccharides results in increased expression of IL1B protein] (PMID 9004165)
- 6-formylindolo(3,2-b)carbazole affects the reaction [Lipopolysaccharides affects the expression of IL1B protein] (PMID 24749687)
- 6-formylindolo(3,2-b)carbazole promotes the reaction [Lipopolysaccharides results in increased expression of IL1B mRNA] (PMID 27783115)
- 6-hydroxy-2,5,7,8-tetramethylchroman-2-carboxylic acid inhibits the reaction [Lipopolysaccharides results in increased secretion of IL1B protein] (PMID 29217270)
- 8-Hydroxy-2-(di-n-propylamino)tetralin promotes the reaction [Lipopolysaccharides results in increased secretion of IL1B protein] (PMID 15802305)
- acanthoic acid inhibits the reaction [[Ethanol co-treated with Lipopolysaccharides] results in increased cleavage of IL1B protein] (PMID 28964808)
- acanthoic acid inhibits the reaction [[Ethanol co-treated with Lipopolysaccharides] results in increased expression of IL1B mRNA] (PMID 28964808)
- [Acetaminophen co-treated with Lipopolysaccharides] results in increased expression of IL1B mRNA (PMID 31059760)
- Acetylcysteine inhibits the reaction [[Acrolein co-treated with Lipopolysaccharides] results in increased expression of IL1B protein] (PMID 30205151)
- Acetylcysteine inhibits the reaction [Acrolein promotes the reaction [Lipopolysaccharides results in increased expression of IL1B mRNA]] (PMID 36055550)
- Acetylcysteine inhibits the reaction [Acrolein promotes the reaction [Lipopolysaccharides results in increased expression of IL1B protein]] (PMID 36055550)
- Acetylcysteine inhibits the reaction [[Cadmium Chloride co-treated with Lipopolysaccharides] results in increased cleavage of IL1B protein] (PMID 26809137)
- Acetylcysteine inhibits the reaction [Lipopolysaccharides promotes the reaction [Acrolein results in increased expression of IL1B mRNA]] (PMID 36055550)
- Acetylcysteine inhibits the reaction [Lipopolysaccharides promotes the reaction [Acrolein results in increased expression of IL1B protein]] (PMID 36055550)
- Acetylcysteine inhibits the reaction [Lipopolysaccharides results in increased expression of IL1B mRNA] (PMID 21424515)
- Acetylcysteine inhibits the reaction [Lipopolysaccharides results in increased secretion of IL1B protein] (PMID 34791735)
- [Acrolein co-treated with Lipopolysaccharides] results in increased expression of IL1B protein (PMID 30205151)
- Acrolein promotes the reaction [Lipopolysaccharides results in increased expression of IL1B mRNA] (PMID 36055550)
- Acrolein promotes the reaction [Lipopolysaccharides results in increased expression of IL1B protein] (PMID 36055550)
- Adenosine Triphosphate promotes the reaction [Lipopolysaccharides results in increased secretion of IL1B protein] (PMID 26968431)
- alisol B 23-acetate inhibits the reaction [Lipopolysaccharides results in increased expression of IL1B protein] (PMID 35774596)
- alloin inhibits the reaction [Lipopolysaccharides results in increased expression of IL1B protein] (PMID 30769049)
- alpha-boswellic acid inhibits the reaction [Lipopolysaccharides results in increased expression of IL1B protein] (PMID 34197882)
- alpha-cyano-(3,4-dihydroxy)-N-benzylcinnamide promotes the reaction [daphnetin inhibits the reaction [Lipopolysaccharides results in increased secretion of IL1B protein]] (PMID 37209277)
- [Aluminum Oxide co-treated with Lipopolysaccharides] results in increased secretion of IL1B protein (PMID 25216247)
- [Aluminum Oxide co-treated with Nanotubes, Carbon co-treated with Lipopolysaccharides] results in increased secretion of IL1B protein (PMID 25216247)
- [Aluminum Oxide co-treated with Nanotubes, Carbon] promotes the reaction [Lipopolysaccharides results in increased secretion of IL1B protein] (PMID 25216247)
- Aluminum Oxide promotes the reaction [Lipopolysaccharides results in increased secretion of IL1B protein] (PMID 25216247)
- Amino Acids, Peptides, and Proteins inhibits the reaction [Lipopolysaccharides results in increased expression of IL1B mRNA] (PMID 22003094)
- Amrinone promotes the reaction [Lipopolysaccharides results in increased expression of IL1B protein] (PMID 9004165)
- apigenin-6,8-di-C-glycopyranoside inhibits the reaction [Lipopolysaccharides results in increased secretion of IL1B protein] (PMID 29567563)
- Apigenin analog inhibits the reaction [Acrolein promotes the reaction [Lipopolysaccharides results in increased expression of IL1B mRNA]] (PMID 36055550)
- Apigenin analog inhibits the reaction [Lipopolysaccharides promotes the reaction [Acrolein results in increased expression of IL1B mRNA]] (PMID 36055550)
- Apigenin inhibits the reaction [Acrolein promotes the reaction [Lipopolysaccharides results in increased expression of IL1B mRNA]] (PMID 36055550)
- Apigenin inhibits the reaction [Lipopolysaccharides promotes the reaction [Acrolein results in increased expression of IL1B mRNA]] (PMID 36055550)
- Apigenin inhibits the reaction [Lipopolysaccharides results in increased expression of IL1B protein] (PMID 36350155)
- arzanol inhibits the reaction [Lipopolysaccharides results in increased secretion of IL1B protein] (PMID 17315926)
- Aspirin inhibits the reaction [Lipopolysaccharides results in increased expression of IL1B protein] (PMID 19164858)
- bafilomycin A inhibits the reaction [[Lipopolysaccharides co-treated with Silicon Dioxide] results in increased secretion of IL1B protein] (PMID 18604214)
- Beclomethasone inhibits the reaction [Lipopolysaccharides results in increased expression of IL1B protein] (PMID 15337628)
- Bee Venoms inhibits the reaction [[Lipopolysaccharides co-treated with Tobacco Smoke Pollution analog] results in increased expression of IL1B mRNA] (PMID 25561937)
- belnacasan inhibits the reaction [[Acrolein co-treated with Lipopolysaccharides] results in increased expression of IL1B protein] (PMID 30205151)
- benzyloxycarbonyl-valyl-alanyl-aspartyl-fluoromethane inhibits the reaction [Lipopolysaccharides results in increased secretion of IL1B protein] (PMID 28484691)
- Berberine inhibits the reaction [Lipopolysaccharides results in increased expression of and results in increased secretion of IL1B protein] (PMID 40010574)
- Berberine inhibits the reaction [Lipopolysaccharides results in increased expression of IL1B mRNA] (PMID 40010574)
- betulin inhibits the reaction [Lipopolysaccharides results in increased expression of IL1B protein] (PMID 34500009)
- Budesonide inhibits the reaction [Lipopolysaccharides results in increased expression of IL1B protein] (PMID 15337628)
- [Cadmium Chloride co-treated with Lipopolysaccharides] results in increased cleavage of IL1B protein (PMID 26809137)
- [Cadmium Chloride co-treated with Lipopolysaccharides] results in increased expression of IL1B mRNA (PMID 26809137)
- Cadmium Chloride inhibits the reaction [Lipopolysaccharides results in increased expression of IL1B mRNA] (PMID 9138684)
- [Calcitriol co-treated with Lipopolysaccharides] results in increased expression of IL1B protein (PMID 1450407)
- [Calcitriol co-treated with Tetradecanoylphorbol Acetate co-treated with Lipopolysaccharides co-treated with Nanotubes, Carbon] affects the expression of IL1B mRNA (PMID 26091108)
- [Calcitriol co-treated with Tetradecanoylphorbol Acetate co-treated with Lipopolysaccharides co-treated with Nanotubes, Carbon] affects the expression of IL1B protein (PMID 26091108)
- [Calcitriol co-treated with Tetradecanoylphorbol Acetate co-treated with Lipopolysaccharides co-treated with Nanotubes, Carbon] affects the secretion of IL1B protein (PMID 26091108)
- Cannabidiol inhibits the reaction [Lipopolysaccharides results in increased secretion of IL1B protein] (PMID 34269108, 34740670)
- Capsaicin promotes the reaction [Lipopolysaccharides results in increased secretion of IL1B protein] (PMID 30244119)
- Carvedilol inhibits the reaction [Lipopolysaccharides results in increased secretion of IL1B protein] (PMID 14684360)
- Catechin analog inhibits the reaction [Lipopolysaccharides results in increased secretion of IL1B protein] (PMID 26187476)
- [Cholesterol co-treated with Lipopolysaccharides] results in increased expression of IL1B protein (PMID 26296894)
- Chromium promotes the reaction [Lipopolysaccharides results in increased secretion of IL1B protein] (PMID 8968517)
- chrysin inhibits the reaction [Lipopolysaccharides results in increased expression of IL1B mRNA] (PMID 34774662)
- Cilostazol inhibits the reaction [Lipopolysaccharides results in increased expression of IL1B protein] (PMID 20131233)
- cinnamaldehyde inhibits the reaction [[Lipopolysaccharides co-treated with Tetradecanoylphorbol Acetate] results in increased secretion of IL1B protein] (PMID 21807015)
- coagulin-L inhibits the reaction [Lipopolysaccharides results in increased expression of IL1B protein] (PMID 27568862)
- coagulin-L inhibits the reaction [Lipopolysaccharides results in increased secretion of IL1B protein] (PMID 27568862)
- cobaltiprotoporphyrin inhibits the reaction [Lipopolysaccharides results in increased expression of IL1B protein] (PMID 20131233)
- Cobalt promotes the reaction [Lipopolysaccharides results in increased secretion of IL1B protein] (PMID 8968517)
- cordycepin inhibits the reaction [Lipopolysaccharides results in increased expression of IL1B mRNA] (PMID 28962083)
- CRT 0066101 inhibits the reaction [Lipopolysaccharides results in increased expression of IL1B mRNA] (PMID 37182445)
- CRT 0066101 inhibits the reaction [Lipopolysaccharides results in increased secretion of IL1B protein] (PMID 37182445)
- Cytochalasin D inhibits the reaction [[Lipopolysaccharides co-treated with Silicon Dioxide] results in increased cleavage of and results in increased secretion of IL1B protein] (PMID 18604214)
- Cytochalasin D inhibits the reaction [[Lipopolysaccharides co-treated with Uric Acid] results in increased cleavage of and results in increased secretion of IL1B protein] (PMID 18604214)
- daphnetin inhibits the reaction [Lipopolysaccharides results in increased secretion of IL1B protein] (PMID 37209277)
- Deferoxamine promotes the reaction [Lipopolysaccharides results in increased expression of IL1B mRNA] (PMID 9851740)
- deoxynivalenol promotes the reaction [Lipopolysaccharides results in increased expression of IL1B mRNA] (PMID 16687389)
- Dexamethasone inhibits the reaction [Lipopolysaccharides results in increased expression of IL1B protein] (PMID 15337628, 27568862, 34197882)
- Dexamethasone inhibits the reaction [Lipopolysaccharides results in increased secretion of IL1B protein] (PMID 27568862, 9259316)
- [Disulfiram co-treated with Adenosine Triphosphate] inhibits the reaction [[Lipopolysaccharides co-treated with Adenosine Triphosphate] results in increased secretion of IL1B protein] (PMID 33579316)
- [Disulfiram co-treated with Zinc Sulfate] inhibits the reaction [Lipopolysaccharides results in increased secretion of IL1B protein] (PMID 32712770)
- Disulfiram inhibits the reaction [[Lipopolysaccharides co-treated with Adenosine Triphosphate] results in increased secretion of IL1B protein] (PMID 33851234)
- Docosahexaenoic Acids analog inhibits the reaction [Lipopolysaccharides results in increased expression of IL1B mRNA] (PMID 25586183)
- doramapimod inhibits the reaction [Lipopolysaccharides results in increased expression of IL1B protein] (PMID 28629242)
- dorsomorphin inhibits the reaction [Berberine inhibits the reaction [Lipopolysaccharides results in increased expression of IL1B mRNA]] (PMID 40010574)
- dorsomorphin inhibits the reaction [Berberine inhibits the reaction [Lipopolysaccharides results in increased expression of IL1B protein]] (PMID 40010574)
- Edaravone inhibits the reaction [Lipopolysaccharides results in increased expression of IL1B mRNA] (PMID 36343683)
- Edaravone inhibits the reaction [Lipopolysaccharides results in increased expression of IL1B protein] (PMID 36343683)
- [epigallocatechin gallate co-treated with gallocatechol co-treated with epicatechin gallate co-treated with Catechin analog] inhibits the reaction [Lipopolysaccharides results in increased secretion of IL1B protein] (PMID 26187476)
- Epinephrine inhibits the reaction [Lipopolysaccharides results in increased expression of IL1B protein] (PMID 10588509)
- [Ethanol co-treated with Lipopolysaccharides] results in increased cleavage of IL1B protein (PMID 28964808)
- [Ethanol co-treated with Lipopolysaccharides] results in increased expression of IL1B mRNA (PMID 28964808)
- Ethylmercury Compounds inhibits the reaction [Lipopolysaccharides results in increased secretion of IL1B protein] (PMID 20600710)
- Eugenol inhibits the reaction [[Lipopolysaccharides co-treated with Tetradecanoylphorbol Acetate] results in increased secretion of IL1B protein] (PMID 21807015)
- Eugenol inhibits the reaction [Lipopolysaccharides results in increased expression of and results in increased secretion of IL1B protein] (PMID 17509409)
- Eugenol inhibits the reaction [Lipopolysaccharides results in increased expression of IL1B mRNA] (PMID 17509409)
- EVP 4593 inhibits the reaction [[Lipopolysaccharides co-treated with Irinotecan] results in increased expression of and results in increased secretion of IL1B protein] (PMID 26431797)
- Farnesol inhibits the reaction [[MVK gene mutant form results in increased susceptibility to Lipopolysaccharides] which results in increased expression of IL1B protein] (PMID 20304105)
- ferric chloride inhibits the reaction [Deferoxamine promotes the reaction [Lipopolysaccharides results in increased expression of IL1B mRNA]] (PMID 9851740)
- fraxinellone inhibits the reaction [Lipopolysaccharides results in increased expression of IL1B protein] (PMID 25448682)
- geraniol inhibits the reaction [[MVK gene mutant form results in increased susceptibility to Lipopolysaccharides] which results in increased expression of IL1B protein] (PMID 20304105)
- geranylgeraniol inhibits the reaction [[MVK gene mutant form results in increased susceptibility to Lipopolysaccharides] which results in increased expression of IL1B protein] (PMID 20304105)
- GGTI 298 promotes the reaction [Lipopolysaccharides results in increased secretion of IL1B protein] (PMID 27377765)
- glucosamine 6-O-sulfate inhibits the reaction [Lipopolysaccharides results in increased expression of IL1B mRNA] (PMID 21877189)
- glucosamine 6-O-sulfate inhibits the reaction [Lipopolysaccharides results in increased expression of IL1B protein] (PMID 21877189)
- glucosamine 6-O-sulfate inhibits the reaction [Lipopolysaccharides results in increased secretion of IL1B protein] (PMID 21877189)
- Glucosamine promotes the reaction [Lipopolysaccharides results in increased expression of IL1B mRNA] (PMID 38437956)
- [Glucose co-treated with Lipopolysaccharides] results in decreased expression of IL1B protein (PMID 20200188)
- GW 506033X inhibits the reaction [Lipopolysaccharides results in increased expression of IL1B mRNA] (PMID 30794626)
- GW 506033X inhibits the reaction [Lipopolysaccharides results in increased secretion of IL1B protein] (PMID 30794626)
- hesperetin inhibits the reaction [Lipopolysaccharides results in increased expression of IL1B protein] (PMID 24707119)
- Hesperidin inhibits the reaction [Lipopolysaccharides results in increased secretion of IL1B protein] (PMID 17400256)
- honokiol inhibits the reaction [Lipopolysaccharides results in increased expression of IL1B protein] (PMID 21147091)
- Ibuprofen inhibits the reaction [Lipopolysaccharides results in increased secretion of IL1B protein] (PMID 9890559)
- IL4 protein inhibits the reaction [[Calcitriol co-treated with Tetradecanoylphorbol Acetate co-treated with Lipopolysaccharides co-treated with Nanotubes, Carbon] affects the secretion of IL1B protein] (PMID 26091108)
- imeglimin inhibits the reaction [Lipopolysaccharides results in increased expression of IL1B mRNA] (PMID 38677784)
- imeglimin inhibits the reaction [Lipopolysaccharides results in increased expression of IL1B protein] (PMID 38677784)
- imeglimin inhibits the reaction [Lipopolysaccharides results in increased secretion of IL1B protein] (PMID 38677784)
- indole-3-carbinol promotes the reaction [Lipopolysaccharides results in increased expression of IL1B mRNA] (PMID 27783115)
- Indomethacin inhibits the reaction [[Lipopolysaccharides co-treated with IL1B protein co-treated with TNF protein] results in increased abundance of Dinoprostone] (PMID 12743569)
- Indomethacin inhibits the reaction [[Lipopolysaccharides co-treated with IL1B protein co-treated with TNF protein] results in increased abundance of Prostaglandin D2] (PMID 12743569)
- Indomethacin promotes the reaction [Lipopolysaccharides results in increased secretion of IL1B protein] (PMID 10772282)
- [Irinotecan co-treated with Lipopolysaccharides] results in increased expression of and results in increased secretion of IL1B protein (PMID 26431797)
- [Irinotecan co-treated with Lipopolysaccharides] results in increased expression of IL1B mRNA (PMID 26431797)
